9-deoxy-delta-9-prostaglandin D2
Mus musculus, Comparative Toxicogenomics Database, MeSH C037112

Effects on cell and tissue processes:
- [sodium arsenite affects prostaglandin metabolic process] which results in decreased abundance of 9-deoxy-delta-9-prostaglandin D2, in Brain (PMID 25065748)
